Automatic matches of the figure's words to Homo sapiens gene names (unchecked): SRC, MST1, RHOA, CRK, RAC1, PIEZO1

Caption: The cell mechanotransduction pathways induced by hydrogel stiffness. The matrix stiffness can be sensed by integrins, triggering signal transduction that leads to the specific activation of intracellular pathways including the FAK, Rho GTPase, and Hippo pathways. Mechanical stimuli prompt integrin subunits to activate FAK, triggering a signaling cascade involving Paxillin, SRC kinase, the PI3K/AKT pathway, and the MAPK/ERK pathway. Concurrently, external stress leads to RhoA activation, resulting in actin cytoskeleton contraction. Piezo1, an ion channel, responds to mechanical stimuli by activating Rac1 of the Rho GTPase family. Changes in stiffness also activate the Hippo pathway, centered around a kinase cascade that includes MST1/2 and LATS1/2, impacting downstream effectors such as YAP and TAZ. Information is collected from published work.,,– Adobe Illustrator was used to generate this figure
Paper: Harnessing the potential of hydrogels for advanced therapeutic applications: current achievements and future directions. Peilin Lu, et al. Signal Transduct Target Ther. 2024;9:166. PMC11214942, F5
Pathway figure: Harnessing the potential of hydrogels for advanced therapeutic applications: current achievements and future directions
